probable acyl-CoA dehydrogenase (PA1631)

Organism: Pseudomonas aeruginosa PAO1
Location: Cytoplasmic
General function: metabolic process, oxidation-reduction process
Specific function: acyl-CoA dehydrogenase activity, flavin adenine dinucleotide binding, oxidoreductase activity, acting on the CH-CH group of donors

Reactions
a 2,3,4-saturated fatty acyl CoA + an oxidized electron-transfer flavoprotein + H + => a trans-2-enoyl-CoA + a reduced electron-transfer flavoprotein
a 2,3,4-saturated fatty acyl CoA + an oxidized electron-transfer flavoprotein + H+ => a trans-2-enoyl-CoA + a reduced electron-transfer flavoprotein

Gene Ontology
Function: acyl-CoA dehydrogenase activity; flavin adenine dinucleotide binding; oxidoreductase activity, acting on the CH-CH group of donors
Process: metabolic process; oxidation-reduction process